Lipid Peroxides
Homo sapiens, Comparative Toxicogenomics Database, MeSH D008054

Lipid Peroxides results in increased expression of mRNA:
- HMOX1 (PMID 9808084)

Interactions in context:
- AGT protein modified form results in increased chemical synthesis of Lipid Peroxides (PMID 31144504)
- [AGT protein modified form results in increased chemical synthesis of Lipid Peroxides] which results in increased abundance of 4-hydroxy-2-nonenal (PMID 31144504)
- [AGT protein modified form results in increased chemical synthesis of Lipid Peroxides] which results in increased abundance of 4-oxo-2-nonenal (PMID 31144504)
- CYP2D6 protein results in increased abundance of Lipid Peroxides (PMID 29555325)
- GSTA1 protein affects the metabolism of and results in decreased susceptibility to Lipid Peroxides (PMID 9576856)
- GSTA1 protein results in decreased abundance of Lipid Peroxides (PMID 11818388)
- GSTA2 protein affects the metabolism of and results in decreased susceptibility to Lipid Peroxides (PMID 9576856)
- GSTA2 protein results in decreased abundance of Lipid Peroxides (PMID 11818388)
- GSTA4 protein affects the metabolism of and results in decreased susceptibility to Lipid Peroxides (PMID 9576856)
- GSTM1 protein affects the metabolism of and results in decreased susceptibility to Lipid Peroxides (PMID 9576856)
- GSTT1 protein affects the metabolism of and results in decreased susceptibility to Lipid Peroxides (PMID 9576856)
- Dactinomycin inhibits the reaction [Lipid Peroxides results in increased expression of HMOX1 mRNA] (PMID 9808084)
- KCNQ1OT1 mRNA promotes the reaction [Doxorubicin results in increased abundance of Lipid Peroxides] (PMID 34648132)
- METTL14 protein promotes the reaction [Doxorubicin results in increased abundance of Lipid Peroxides] (PMID 34648132)
- MIR7-1 mRNA inhibits the reaction [Doxorubicin results in increased abundance of Lipid Peroxides] (PMID 34648132)
- TFRC protein inhibits the reaction [MIR7-1 mRNA inhibits the reaction [Doxorubicin results in increased abundance of Lipid Peroxides]] (PMID 34648132)
- [TFRC protein results in increased uptake of Iron] which results in increased abundance of Lipid Peroxides (PMID 34648132)

Effects on cell and tissue processes:
- [[TFRC protein results in increased uptake of Iron] which results in increased abundance of Lipid Peroxides] which results in increased ferroptosis, in Myocytes, Cardiac, Hybrid Cells (PMID 34648132)
- Acetylcysteine inhibits the reaction [[Acrolein affects lipid catabolic process] which results in increased abundance of Lipid Peroxides], in Cornea, Stromal Cells, Fibroblasts, Cells, Cultured (PMID 33421550)
- [Acrolein affects lipid catabolic process] which results in increased abundance of Lipid Peroxides, in Cornea, Stromal Cells, Fibroblasts, Cells, Cultured (PMID 33421550)
- [altertoxin II affects lipid catabolic process] which results in increased abundance of Lipid Peroxides, in THP-1 Cells (PMID 32022557)
- [Artesunate results in increased lipid catabolic process] which results in increased abundance of Lipid Peroxides, in Hepatic Stellate Cells, Cell Line (PMID 30551460)
- Ascorbic Acid inhibits the reaction [[[lead acetate results in increased abundance of Lead] which results in increased lipid catabolic process] which results in increased abundance of Lipid Peroxides], in Hep G2 Cells (PMID 31610155)
- [bisphenol AF affects lipid catabolic process] which results in increased abundance of Lipid Peroxides, in Blood Platelets (PMID 33662508)
- [Cisplatin affects lipid catabolic process] which results in increased abundance of Lipid Peroxides, in Brain, Cell Line, Tumor (PMID 35395232)
- [Cisplatin results in increased lipid catabolic process] which results in increased abundance of Lipid Peroxides, in Kidney Tubules, Proximal, Cell Line (PMID 25806124)
- [Eicosapentaenoic Acid affects lipid catabolic process] which results in increased abundance of Lipid Peroxides, in Brain, Cell Line, Tumor (PMID 35395232)
- Eicosapentaenoic Acid promotes the reaction [[Cisplatin affects lipid catabolic process] which results in increased abundance of Lipid Peroxides], in Brain, Cell Line, Tumor (PMID 35395232)
- [Hydrogen Peroxide affects lipid catabolic process] which results in increased abundance of Lipid Peroxides, in THP-1 Cells (PMID 32022557)
- [Hydrogen Peroxide affects lipid catabolic process] which results in increased abundance of Lipid Peroxides, in Blood Platelets (PMID 33662508)
- [[lead acetate results in increased abundance of Lead] which results in increased lipid catabolic process] which results in increased abundance of Lipid Peroxides, in Hep G2 Cells (PMID 31610155)
- N-(oxo-5,6-dihydrophenanthridin-2-yl)-N,N-dimethylacetamide hydrochloride inhibits the reaction [[Cisplatin results in increased lipid catabolic process] which results in increased abundance of Lipid Peroxides], in Kidney Tubules, Proximal, Cell Line (PMID 25806124)
- Rosmarinic Acid inhibits the reaction [[[lead acetate results in increased abundance of Lead] which results in increased lipid catabolic process] which results in increased abundance of Lipid Peroxides], in Hep G2 Cells (PMID 31610155)
- [25-hydroxycholesterol results in increased lipid oxidation] which results in increased abundance of Lipid Peroxides, in Trophoblasts, Cell Line, Transformed (PMID 39197811)
- [Asbestos, Amphibole results in increased lipid oxidation] which results in increased abundance of Lipid Peroxides, in Macrophages, Cell Line, Tumor (PMID 23017228)
- [Asbestos, Serpentine results in increased lipid oxidation] which results in increased abundance of Lipid Peroxides, in Lung, Epithelial Cells, Cell Line, Tumor (PMID 22452331)
- ATF3 protein promotes the reaction [[nickel monoxide results in increased lipid oxidation] which results in increased abundance of Lipid Peroxides], in Respiratory Mucosa, Cell Line, Transformed (PMID 35061333)
- ATF3 protein promotes the reaction [[nickel monoxide results in increased lipid oxidation] which results in increased abundance of Lipid Peroxides], in Pulmonary Alveoli, Epithelial Cells (PMID 35061333)
- benzyloxycarbonylvalyl-alanyl-aspartyl fluoromethyl ketone inhibits the reaction [[25-hydroxycholesterol results in increased lipid oxidation] which results in increased abundance of Lipid Peroxides], in Trophoblasts, Cell Line, Transformed (PMID 39197811)
- [bisphenol A results in increased lipid oxidation] which results in increased abundance of Lipid Peroxides, in MCF-7 Cells (PMID 32040846)
- capsazepine inhibits the reaction [[bisphenol A results in increased lipid oxidation] which results in increased abundance of Lipid Peroxides], in MCF-7 Cells (PMID 32040846)
- Carnosine inhibits the reaction [[cupric chloride results in increased lipid oxidation] which results in increased abundance of Lipid Peroxides], in Erythrocytes (PMID 32745495)
- [cupric chloride results in increased lipid oxidation] which results in increased abundance of Lipid Peroxides, in Erythrocytes (PMID 32745495)
- [deoxynivalenol results in increased lipid oxidation] which results in increased abundance of Lipid Peroxides, in Hep G2 Cells (PMID 39983889)
- [Diethylhexyl Phthalate affects lipid oxidation] which results in decreased abundance of Lipid Peroxides, in MCF-7 Cells (PMID 36328110)
- [Diethylhexyl Phthalate affects lipid oxidation] which results in decreased abundance of Lipid Peroxides, in Breast, Cell Line, Tumor (PMID 36328110)
- [Doxorubicin results in increased lipid oxidation] which results in increased abundance of Lipid Peroxides, in Myocytes, Cardiac, Hybrid Cells (PMID 34648132)
- [Endosulfan metabolite results in increased lipid oxidation] which results in increased abundance of Lipid Peroxides, in Neural Stem Cells, Cell Line, Tumor (PMID 25363902)
- [Endosulfan results in increased lipid oxidation] which results in increased abundance of Lipid Peroxides, in Neural Stem Cells, Cell Line, Tumor (PMID 25363902)
- [endosulfan sulfate results in increased lipid oxidation] which results in increased abundance of Lipid Peroxides, in Neural Stem Cells, Cell Line, Tumor (PMID 25363902)
- [enzacamene results in increased lipid oxidation] which results in increased abundance of Lipid Peroxides, in Trophoblasts, Cell Line, Transformed (PMID 30597193)
- [erastin results in increased lipid oxidation] which results in increased abundance of Lipid Peroxides, in Hep G2 Cells (PMID 39983889)
- ferrostatin-1 inhibits the reaction [[25-hydroxycholesterol results in increased lipid oxidation] which results in increased abundance of Lipid Peroxides], in Trophoblasts, Cell Line, Transformed (PMID 39197811)
- [[Glucose co-treated with Palmitic Acid] results in increased lipid oxidation] which results in increased abundance of Lipid Peroxides, in Kidney Tubules, Proximal, Cell Line, Transformed (PMID 39265716)
- [nickel monoxide results in increased lipid oxidation] which results in increased abundance of Lipid Peroxides, in Respiratory Mucosa, Cell Line, Transformed (PMID 35061333)
- [nickel monoxide results in increased lipid oxidation] which results in increased abundance of Lipid Peroxides, in Pulmonary Alveoli, Epithelial Cells (PMID 35061333)
- NNMT protein affects the reaction [[erastin results in increased lipid oxidation] which results in increased abundance of Lipid Peroxides], in Hep G2 Cells (PMID 39983889)
- NNMT protein affects the reaction [[RSL3 compound results in increased lipid oxidation] which results in increased abundance of Lipid Peroxides], in Hep G2 Cells (PMID 39983889)
- NNMT protein promotes the reaction [[deoxynivalenol results in increased lipid oxidation] which results in increased abundance of Lipid Peroxides], in Hep G2 Cells (PMID 39983889)
- [[N-(oxo-5,6-dihydrophenanthridin-2-yl)-N,N-dimethylacetamide hydrochloride affects the susceptibility to Cisplatin] which results in decreased lipid oxidation] which results in decreased abundance of Lipid Peroxides, in Kidney Tubules, Proximal, Epithelial Cells, Cell Line, Transformed (PMID 27722009)
- [Patulin affects lipid oxidation] which results in increased abundance of Lipid Peroxides, in Kidney Tubules, Proximal, Cell Line, Transformed (PMID 35772596)
- [Patulin affects lipid oxidation] which results in increased abundance of Lipid Peroxides, in HEK293 Cells (PMID 35772596)
- [[Patulin co-treated with RSL3 compound] affects lipid oxidation] which results in increased abundance of Lipid Peroxides, in Kidney Tubules, Proximal, Cell Line, Transformed (PMID 35772596)
- [[Patulin co-treated with RSL3 compound] affects lipid oxidation] which results in increased abundance of Lipid Peroxides, in HEK293 Cells (PMID 35772596)
- protocatechualdehyde inhibits the reaction [[sodium arsenite results in increased lipid oxidation] which results in increased abundance of Lipid Peroxides], in Erythrocytes (PMID 29732668)
- [protocatechualdehyde results in decreased lipid oxidation] which results in increased abundance of Lipid Peroxides, in Erythrocytes (PMID 29732668)
- [RSL3 compound affects lipid oxidation] which results in increased abundance of Lipid Peroxides, in Kidney Tubules, Proximal, Cell Line, Transformed (PMID 35772596)
- [RSL3 compound results in increased lipid oxidation] which results in increased abundance of Lipid Peroxides, in Hep G2 Cells (PMID 39983889)
- [[SIRT3 protein affects the susceptibility to Cisplatin] which results in decreased lipid oxidation] which results in decreased abundance of Lipid Peroxides, in Kidney Tubules, Proximal, Epithelial Cells, Cell Line, Transformed (PMID 27722009)
- SIRT3 protein promotes the reaction [[[N-(oxo-5,6-dihydrophenanthridin-2-yl)-N,N-dimethylacetamide hydrochloride affects the susceptibility to Cisplatin] which results in decreased lipid oxidation] which results in decreased abundance of Lipid Peroxides], in Kidney Tubules, Proximal, Epithelial Cells, Cell Line, Transformed (PMID 27722009)
- [sodium arsenite results in increased lipid oxidation] which results in increased abundance of Lipid Peroxides, in Erythrocytes (PMID 29732668)
- Sodium Selenite inhibits the reaction [[bisphenol A results in increased lipid oxidation] which results in increased abundance of Lipid Peroxides], in MCF-7 Cells (PMID 32040846)
- TERT protein inhibits the reaction [[[Glucose co-treated with Palmitic Acid] results in increased lipid oxidation] which results in increased abundance of Lipid Peroxides], in Kidney Tubules, Proximal, Cell Line, Transformed (PMID 39265716)
